Pathway: fatty acid biosynthesis
Organism: Dehalococcoides mccartyi (strain ATCC BAA-2266 / KCTC 15142 / 195) (Dehalococcoides ethenogenes (strain 195))

Class: Lipid metabolism

Member: Acyl carrier protein, gene acpP (DET1279), UniProt Q3Z708
  Location: Cytoplasm
  Function: Carrier of the growing fatty acid chain in fatty acid biosynthesis.
  Evidence for the pathway: by sequence model
